Reaction: decanoyl-CoA (MNXM1092836) + an oxidized electron-transfer flavoprotein (MNXM53428) = (2E)-decenoyl-CoA (MNXM1104631) + a reduced electron-transfer flavoprotein (MNXM2229)
Not balanced or not checked.
Compounds:
- decanoyl-CoA (MNXM1092836; chebi:61430), C31H50N7O17P3S, charge -4, SMILES CCCCCCCCCC(=O)SCCNC(=O)CCNC(=O)[C@H](O)C(C)(C)COP(=O)([O-])OP(=O)([O-])OC[C@H]1O[C@@H](N2C=NC3=C2N=CN=C3N)[C@H](O)[C@@H]1OP(=O)([O-])[O-]
- an oxidized electron-transfer flavoprotein (MNXM53428; metacycM:ETF-Oxidized), C13H10N4O2*, charge -1, SMILES [*]CN1C2=CC(C)=C(C)C=C2N=C2C(=O)[N-]C(=O)N=C21
- (2E)-decenoyl-CoA (MNXM1104631; chebi:61406), C31H48N7O17P3S, charge -4, SMILES CCCCCCC/C=C/C(=O)SCCNC(=O)CCNC(=O)[C@H](O)C(C)(C)COP(=O)([O-])OP(=O)([O-])OC[C@H]1O[C@@H](N2C=NC3=C2N=CN=C3N)[C@H](O)[C@@H]1OP(=O)([O-])[O-]
- a reduced electron-transfer flavoprotein (MNXM2229; metacycM:ETF-Reduced), C13H13N4O2*, charge 0, SMILES [*]CN1C2=C(C=C(C)C(C)=C2)NC2=C1NC(=O)NC2=O

The same reaction in each source database:
- MetaCyc: decanoyl-CoA + an oxidized electron-transfer flavoprotein + H+ => (2E)-dec-2-enoyl-CoA + a reduced electron-transfer flavoprotein
- ModelSEED: H+ + Decanoyl-CoA + ETF-Oxidized = (2E)-Decenoyl-CoA + ETF-Reduced

Names: decanoyl-CoA dehydrogenase; RXN-13615.c; medium-chain acyl-CoA dehydrogenase
EC numbers: 1.3.8.7 (medium-chain acyl-CoA dehydrogenase)
Source identifiers: MetaCyc RXN-13615, ModelSEED rxn37738
MetaNetX MNXR118204
